# probable transporter (PA5099)

Organism: Pseudomonas aeruginosa PAO1
Location: Cytoplasmic Membrane
General function: nucleobase transport
Specific function: nucleobase transmembrane transporter activity

## Gene Ontology
Component: membrane
Function: nucleobase transmembrane transporter activity
Process: nucleobase transport